Left side:
- 1,2-dihexadecanoyl-sn-glycero-3-phospho-(1D-myo-inositol) [1,2-dihexadecanoyl-sn-glycero-3-phospho-D-myo-inositol(1−)]: CHEBI:72835; formula C41H78O13P, charge -1; SMILES CCCCCCCCCCCCCCCC(=O)OC[C@H](COP(=O)([O-])O[C@@H]1[C@H](O)[C@H](O)[C@@H](O)[C@H](O)[C@H]1O)OC(=O)CCCCCCCCCCCCCCC
- H2O [water]: CHEBI:15377; formula H2O, charge 0; SMILES O
Right side:
- hexadecanoyl-glycero-3-phospho-(1D-myo-inositol) [lysophosphatidylinositol 16:0(1−)]: CHEBI:74463; formula C25H48O12P, charge -1; SMILES *OC[C@H](COP(=O)([O-])O[C@@H]1[C@H](O)[C@H](O)[C@@H](O)[C@H](O)[C@H]1O)O*
- hexadecanoate: CHEBI:7896; formula C16H31O2, charge -1; SMILES CCCCCCCCCCCCCCCC(=O)[O-]
- H(+) [hydron]: CHEBI:15378; formula H, charge 1; SMILES [H+]
Reaction SMILES (left to right): CCCCCCCCCCCCCCCC(=O)OC[C@H](COP(=O)([O-])O[C@@H]1[C@H](O)[C@H](O)[C@@H](O)[C@H](O)[C@H]1O)OC(=O)CCCCCCCCCCCCCCC.[H]O[H]>>*OC[C@H](COP(=O)([O-])O[C@@H]1[C@H](O)[C@H](O)[C@@H](O)[C@H](O)[C@H]1O)O*.CCCCCCCCCCCCCCCC(=O)[O-].[H+]
Status: approved, chemically balanced.

Literature: PMID:30221923, PMID:20668164

These participants make up RHEA:43972: 1,2-dihexadecanoyl-sn-glycero-3-phospho-(1D-myo-inositol) + H2O = hexadecanoyl-glycero-3-phospho-(1D-myo-inositol) + hexadecanoate + H(+)
